Organism: Gloeothece citriformis (strain PCC 7424) (Cyanothece sp. (strain PCC 7424))

Sub-pathway: L-tryptophan from chorismate
Step 3 of 5: N-(5'-phosphoribosyl)anthranilate isomerase, gene trpF (PCC7424_0363), UniProt B7KC08, EC 5.3.1.24
  N-(5-phospho-beta-D-ribosyl)anthranilate = 1-(2-carboxyphenylamino)-1-deoxy-D-ribulose 5-phosphate [RHEA:21540]
  Evidence for the pathway: by sequence model

Pathway: L-tryptophan biosynthesis (amino-acid biosynthesis) in Gloeothece citriformis (strain PCC 7424) (Cyanothece sp. (strain PCC 7424)).
